hypothetical protein (PA2163)

Organism: Pseudomonas aeruginosa PAO1
Location: Cytoplasmic
General function: carbohydrate metabolic process
Specific function: 4-alpha-glucanotransferase activity

Gene Ontology:
Function: 4-alpha-glucanotransferase activity
Process: carbohydrate metabolic process